A biochemical reaction

Equation
5,20-Epoxytax-11-ene-4alpha,9alpha-diol + 2-Oxoglutarate + Oxygen <=> 4-Hydroxy-4alpha,5beta-5,20-epoxytax-11-en-9-one + Succinate + CO2 + H2O

Compounds
* H2O (C00001, H2O)
* Oxygen (C00007, O2)
* CO2 (C00011, CO2)
* 2-Oxoglutarate (C00026, C5H6O5)
* Succinate (C00042, C4H6O4)
* 5,20-Epoxytax-11-ene-4alpha,9alpha-diol (C22891)
* 4-Hydroxy-4alpha,5beta-5,20-epoxytax-11-en-9-one (C23000)

This reaction is 4alpha,5beta-5,20-epoxytax-11-ene-4,9-diol,2-oxoglutarate:oxygen 9-oxidoreductase.
KEGG reaction R13443

Enzymes
* 4alpha,5beta-5,20-epoxytax-11-ene-4,9-diol 9-dehydrogenase (EC 1.14.20.16)
